A KEGG ortholog group

## Functional classification
  KEGG Orthology (KO) > Brite Hierarchies > Protein families: metabolism > Lipid biosynthesis proteins
  KEGG Orthology (KO) > Brite Hierarchies > Protein families: metabolism > Polyketide biosynthesis proteins
  Enzymes > 2. Transferases > 2.3  Acyltransferases > 2.3.1  Transferring groups other than aminoacyl groups > 2.3.1.292  (phenol)carboxyphthiodiolenone synthase
  Lipid biosynthesis proteins > Polyketide synthase > Modular PKS
  Polyketide biosynthesis proteins > Polyketide synthase (PKS) > Modular type I PKS > cis-AT PKS > Phthiocerol / Phenolphthiocerol PKS

Name of this ortholog: phthiocerol/phenolphthiocerol synthesis type-I polyketide synthase B
KEGG ortholog K12441
Symbol: ppsB
EC: 2.3.1.292

## Genes in model organisms
  Mycobacterium tuberculosis H37Rv: ppsB

## Cross-references
  COG: COG3321

## References
  Trivedi OA et al. Dissecting the mechanism and assembly of a complex virulence mycobacterial lipid. Mol Cell 17:631-43 (2005) PMID:15749014
